One subsystem of González-Domenech2012_MetabolicNetwork_iCG230 (BioModels MODEL1110130001), a genome-scale metabolic model of Blattabacterium cuenoti: 19 reactions and 19 genes.

1. phenylalanine transaminase, EC 2.6.1.58
   2-Oxoglutarate + L-Phenylalanine_C9H11NO2 <-> L-Glutamate_C5H8NO4 + Phenylpyruvate_C9H7O3  (cytosol)
   Genes: (BPLAN_185) or (BPLAN_298) or (BPLAN_285)
   Evidence: PMID 19880743

2. tyrosine transaminase, EC 2.6.1.5
   2-Oxoglutarate + L-Tyrosine_C9H11NO3 <-> 3-(4-Hydroxyphenyl)pyruvate + L-Glutamate_C5H8NO4  (cytosol)
   Genes: (BPLAN_298) or (BPLAN_285)
   Evidence: PMID 19880743

3. anthranilate phosphoribosyltransferase, EC 2.4.2.18
   Anthranilate_C7H6NO2 + 5-Phospho-alpha-D-ribose 1-diphosphate_C5H8O14P3 -> Diphosphate_HO7P2 + N-(5-Phospho-D-ribosyl)anthranilate_C12H13NO9P  (cytosol)
   Genes: BPLAN_218
   Evidence: PMID 19880743

4. phosphoribosylanthranilate isomerase (irreversible), EC 5.3.1.24
   N-(5-Phospho-D-ribosyl)anthranilate_C12H13NO9P -> 1-(2-Carboxyphenylamino)-1-deoxy-D-ribulose 5-phosphate_C12H13NO9P  (cytosol)
   Genes: BPLAN_216
   Evidence: PMID 19880743

5. indole-3-glycerol-phosphate synthase, EC 4.1.1.48
   1-(2-Carboxyphenylamino)-1-deoxy-D-ribulose 5-phosphate_C12H13NO9P + H+_H -> C'-(3-Indolyl)-glycerol 3-phosphate_C11H12NO6P + CO2_CO2 + H2O_H2O  (cytosol)
   Genes: BPLAN_217
   Evidence: PMID 19880743

6. tryptophan synthase (indoleglycerol phosphate), EC 4.2.1.20
   C'-(3-Indolyl)-glycerol 3-phosphate_C11H12NO6P + L-Serine_C3H7NO3 -> Glyceraldehyde 3-phosphate_C3H5O6P + H2O_H2O + L-Tryptophan_C11H12N2O2  (cytosol)
   Genes: BPLAN_214 and BPLAN_215
   Evidence: PMID 19880743

7. _3-deoxy-D-arabino-heptulosonate 7-phosphate synthetase, EC 2.5.1.54
   D-Erythrose 4-phosphate_C4H7O7P + H2O_H2O + Phosphoenolpyruvate_C3H2O6P -> 2-Dehydro-3-deoxy-D-arabino-heptonate 7-phosphate_C7H10O10P + Phosphate_HO4P  (cytosol)
   Genes: BPLAN_296
   Evidence: PMID 19880743

8. _3-dehydroquinate synthase, EC 4.2.3.4
   2-Dehydro-3-deoxy-D-arabino-heptonate 7-phosphate_C7H10O10P -> 3-Dehydroquinate + Phosphate_HO4P  (cytosol)
   Genes: BPLAN_146
   Evidence: PMID 19880743

9. _3-dehydroquinate dehydratase, EC 4.2.1.10
   3-Dehydroquinate <-> 3-Dehydroshikimate + H2O_H2O  (cytosol)
   Genes: BPLAN_551
   Evidence: PMID 19880743

10. shikimate dehydrogenase, EC 1.1.1.25
   3-Dehydroshikimate + H+_H + Nicotinamide adenine dinucleotide phosphate - reduced_C21H26N7O17P3 <-> Nicotinamide adenine dinucleotide phosphate_C21H25N7O17P3 + Shikimate_C7H9O5  (cytosol)
   Genes: BPLAN_492
   Evidence: PMID 19880743

11. shikimate kinase, EC 2.7.1.71
   ATP_C10H12N5O13P3 + Shikimate_C7H9O5 -> ADP_C10H12N5O10P2 + H+_H + Shikimate 5-phosphate_C7H8O8P  (cytosol)
   Genes: BPLAN_210
   Evidence: PMID 19880743

12. prephenate dehydratase, EC 4.2.1.51
   H+_H + Prephenate_C10H8O6 -> CO2_CO2 + H2O_H2O + Phenylpyruvate_C9H7O3  (cytosol)
   Genes: BPLAN_299
   Evidence: PMID 19880743

13. _3-phosphoshikimate 1-carboxyvinyltransferase, EC 2.5.1.19
   Phosphoenolpyruvate_C3H2O6P + Shikimate 5-phosphate_C7H8O8P -> 5-O-(1-Carboxyvinyl)-3-phosphoshikimate + Phosphate_HO4P  (cytosol)
   Genes: BPLAN_236
   Evidence: PMID 19880743

14. chorismate synthase, EC 4.2.3.5
   5-O-(1-Carboxyvinyl)-3-phosphoshikimate -> chorismate_C10H8O6 + Phosphate_HO4P  (cytosol)
   Genes: BPLAN_450
   Evidence: PMID 19880743

15. anthranilate synthase, EC 4.1.3.27
   chorismate_C10H8O6 + L-Glutamine_C5H10N2O3 -> Anthranilate_C7H6NO2 + L-Glutamate_C5H8NO4 + H+_H + Pyruvate_C3H3O3  (cytosol)
   Genes: (BPLAN_220) and (BPLAN_219)
   Evidence: PMID 19880743

16. chorismate mutase, EC 5.4.99.5
   chorismate_C10H8O6 <-> Prephenate_C10H8O6  (cytosol)
   Genes: (BPLAN_297) or (BPLAN_299) or (BPLAN_296)
   Evidence: PMID 19880743

17. prephenate dehydrogenase, EC 1.3.1.12
   Nicotinamide adenine dinucleotide_C21H26N7O14P2 + Prephenate_C10H8O6 -> 3-(4-Hydroxyphenyl)pyruvate + CO2_CO2 + Nicotinamide adenine dinucleotide - reduced_C21H27N7O14P2  (cytosol)
   Genes: BPLAN_297
   Evidence: PMID 19880743

18. tryptophan synthase (indoleglycerol phosphate), EC 4.2.1.20
   C'-(3-Indolyl)-glycerol 3-phosphate_C11H12NO6P -> Glyceraldehyde 3-phosphate_C3H5O6P + Indole_C8H7N  (cytosol)
   Genes: BPLAN_214 and BPLAN_215
   Evidence: PMID 19880743

19. tryptophan synthase (indole), EC 4.2.1.20
   Indole_C8H7N + L-Serine_C3H7NO3 -> H2O_H2O + L-Tryptophan_C11H12N2O2  (cytosol)
   Genes: BPLAN_214 and BPLAN_215
   Evidence: PMID 19880743

Subsystem: Tyrosine, Tryptophan, and Phenylalanine Metabolism